MNXR203905: reaction in the MetaNetX namespace

Reaction: 5'-deoxyadenosine + Iminoglycine + NADP(+) + L-methionine + 4-methylphenol = S-adenosyl-L-methionine + NADPH + L-tyrosine
Mass and charge balanced.
Compounds:
- 5'-deoxyadenosine (MNXM1103313; chebi:17319), C10H13N5O3, charge 0, SMILES C[C@H]1O[C@@H](N2C=NC3=C2N=CN=C3N)[C@H](O)[C@@H]1O
- Iminoglycine (MNXM1560630; vmhM:imogly), C2H3NO2, charge 0, SMILES [H]/N=C\C(=O)O
- NADP(+) (MNXM5; chebi:58349), C21H25N7O17P3, charge -3, SMILES NC(=O)C1=CC=C[N+]([C@@H]2O[C@H](COP(=O)([O-])OP(=O)([O-])OC[C@H]3O[C@@H](N4C=NC5=C4N=CN=C5N)[C@H](OP(=O)([O-])[O-])[C@@H]3O)[C@@H](O)[C@H]2O)=C1
- L-methionine (MNXM738804; chebi:57844), C5H11NO2S, charge 0, SMILES CSCC[C@H]([NH3+])C(=O)[O-]
- 4-methylphenol (MNXM828; chebi:17847), C7H8O, charge 0, SMILES CC1=CC=C(O)C=C1
- S-adenosyl-L-methionine (MNXM1363767; chebi:59789), C15H23N6O5S, charge 1, SMILES C[S+](CC[C@H]([NH3+])C(=O)[O-])C[C@H]1O[C@@H](N2C=NC3=C2N=CN=C3N)[C@H](O)[C@@H]1O
- NADPH (MNXM738702; chebi:57783), C21H26N7O17P3, charge -4, SMILES NC(=O)C1=CN([C@@H]2O[C@H](COP(=O)([O-])OP(=O)([O-])OC[C@H]3O[C@@H](N4C=NC5=C4N=CN=C5N)[C@H](OP(=O)([O-])[O-])[C@@H]3O)[C@@H](O)[C@H]2O)C=CC1
- L-tyrosine (MNXM76; chebi:58315), C9H11NO3, charge 0, SMILES [NH3+][C@@H](CC1=CC=C(O)C=C1)C(=O)[O-]

The same reaction in each source database:
- VMH 2IMZS: Nicotinamide adenine dinucleotide phosphate - reduced + L-tyrosine + S-Adenosyl-L-methionine => h + Nicotinamide adenine dinucleotide phosphate + 5-Deoxyadenosine + L-methionine + Iminoglycine + p-Cresol
